MNXR159157: L-2,3-diaminopropionyl-citryl-diaminoethane Synthase

Reaction: Citrl-diaminoethane + citrate + ATP + H2O = L-2,3-diaminopropionyl-citryl-diaminoethane + diphosphate + AMP
Not balanced or not checked.
Compounds:
- Citrl-diaminoethane (MNXM1092711; biggM:citdae)
- citrate (MNXM1107752; chebi:16947), C6H5O7, charge -3, SMILES O=C([O-])CC(O)(CC(=O)[O-])C(=O)[O-]
- ATP (MNXM3; chebi:30616), C10H12N5O13P3, charge -4, SMILES NC1=NC=NC2=C1N=CN2[C@@H]1O[C@H](COP(=O)([O-])OP(=O)([O-])OP(=O)([O-])[O-])[C@@H](O)[C@H]1O
- H2O (WATER; mnx:WATER), H2O, charge 0, SMILES [H]O[H]
- L-2,3-diaminopropionyl-citryl-diaminoethane (MNXM1093271; biggM:ldpcde)
- diphosphate (MNXM11; chebi:33019), HO7P2, charge -3, SMILES [H]OP(=O)([O-])OP(=O)([O-])[O-]
- AMP (MNXM728294; chebi:456215), C10H12N5O7P, charge -2, SMILES NC1=NC=NC2=C1N=CN2[C@@H]1O[C@H](COP(=O)([O-])[O-])[C@@H](O)[C@H]1O

The same reaction in each source database:
- BiGG LDPCDES (L-2,3-diaminopropionyl-citryl-diaminoethane Synthase): AMP C10H12N5O7P + H+ + Diphosphate + L-2,3-diaminopropionyl-citryl-diaminoethane = ATP C10H12N5O13P3 + Citrate + H2O H2O + Citrl-diaminoethane
